Data on one enzyme class from the literature (BRENDA)
Reaction: 5-phospho-alpha-D-ribose 1-diphosphate + 4-hydroxybenzoate = 4-(beta-D-ribofuranosyl)phenol 5'-phosphate + CO2 + diphosphate
Natural substrates and products in Methanosarcina thermophila: 5-phospho-alpha-D-ribose 1-diphosphate + 4-aminobenzoate -> 4-(beta-D-ribofuranosyl)aminobenzene 5'-phosphate + CO2 + diphosphate (the enzyme is involved in biosynthesis of tetrahydromethanopterin, a folate analog involved in the C1 metabolism of methanogenic archaea, sulfate-reducing archaea, and methylotrophic bacteria) [Rasche 1998, Scott 2002]
Substrates and products in Methanosarcina thermophila: 5-phospho-alpha-D-ribose 1-diphosphate + 4-aminobenzoate -> 4-(beta-D-ribofuranosyl)aminobenzene 5'-phosphate + CO2 + diphosphate (sequential pattern of substrate binding. An SN1-like reaction produces oxonium ion character at C-1 of 5-phospho-alpha-D-ribose 1-diphosphate which undergoes an ipso electrophilic aromatic substitution reaction at the carboxylic acid-bound carbon of 4-aminobenzoate. Decarboxylation of the resulting cyclohexadienimine intermediate leads to the formation of 4-(beta-D-ribofuranosyl)aminobenzene 5'-phosphate) [Rasche 1998]; 5-phospho-alpha-D-ribose 1-diphosphate + 4-hydroxybenzoate -> 4-(beta-D-ribofuranosyl)hydroxybenzene 5'-phosphate + CO2 + diphosphate (sequential pattern of substrate binding) [Rasche 1998]; 5-phospho-alpha-D-ribose 1-diphosphate + 4-aminobenzoate -> 4-(beta-D-ribofuranosyl)aminobenzene 5'-phosphate + CO2 + diphosphate [Scott 2002]
Metals and ions in Methanosarcina thermophila: Mg2+ (reaction is dependent on Mg2+ or Mn2+, optimal concentration: 10 mM) [Rasche 1998]; Mn2+ (reaction is dependent on Mg2+ or Mn2+) [Rasche 1998]; requires no dissociable trace metal ions such as iron or cobalt ion for activity [Rasche 1998]
Inhibitors (-) in Methanosarcina thermophila: 4-(methylamino)benzoic acid (5 mM, complete loss of activity) [Rasche 1998]; 4-aminothiobenzoate (5 mM, 24% loss of activity) [Rasche 1998]; 4-Bromobenzoate (5 mM, 60% loss of activity) [Rasche 1998]; 4-hydroxybenzoate (5 mM, 88% loss of activity) [Rasche 1998]; 4-Methoxybenzoate (5 mM, 55% loss of activity) [Rasche 1998]; benzoate (5 mM, 31% loss of activity) [Rasche 1998]; diphosphate (5 mM, 84% inhibition) [Rasche 1998]; no inhibition by carbonyl reagents, 4-aminobenzoic acid methyl ester, aniline, 4-aminobenzamide [Rasche 1998]; phosphate (10 mM, 37% inhibition) [Rasche 1998]; pyridoxal 5'-phosphate (2.5 mM, 21% inhibition) [Rasche 1998]; ribose 5-phosphate (10 mM, 20% inhibition) [Rasche 1998]; Sodium cyanoborohydride (160 mM, complete inhibition, decreased production of 4-(beta-D-ribofuranosyl)aminobenzene 5'-phosphate and the accumulation of a reduced form of the proposed cyclohexadienimine reaction intermediates) [Rasche 1998]
Ki in Methanosarcina thermophila: 0.07 mM for 4-hydroxybenzoate (pH 4.8, 50°C, Ki(slope)) [Rasche 1998]; 0.59 mM for 4-Bromobenzoate (pH 4.8, 50°C, Ki(slope)) [Rasche 1998]
KM in Methanosarcina thermophila: 0.058 mM for 4-Aminobenzoate (pH 4.8, 50°C) [Rasche 1998]; 3.6 mM for 5-phospho-alpha-D-ribose 1-diphosphate (pH 4.8, 50°C) [Rasche 1998]
Specific activity in Methanosarcina thermophila: 0.03 µmol/min/mg (pH 4.8, 50°C) [Rasche 1998]; 0.075 µmol/min/mg (50°C, pH 5.0) [Scott 2002]
Subunits in Methanosarcina thermophila: monomer (1 * 64000, SDS-PAGE) [Rasche 1998]; dimer (2 * 32600, SDS-PAGE) [Scott 2002]
Molecular weight in Methanosarcina thermophila: 64000 Da (1 * 64000, SDS-PAGE) [Rasche 1998]; 65000 Da (gel filtration) [Rasche 1998]; 32600 Da (2 * 32600, SDS-PAGE) [Scott 2002]; 64500 Da (gel filtration) [Scott 2002]
pH optimum in Methanosarcina thermophila: 4.8 [Rasche 1998]; 5 (assay at) [Scott 2002]
Temperature optimum in Methanosarcina thermophila: 50 °C (assay at) [Rasche 1998, Scott 2002]
pH stability in Methanosarcina thermophila: 4 (the activity of the enzyme pretreated for 30 min at pH 4.0 is 48% of the activity for enzyme treated at either pH 4.8 or 5.9) [Rasche 1998]; 4.8 (the activity of the enzyme pretreated for 30 min at pH 4.0 is 48% of the activity for enzyme treated at either pH 4.8 or 5.9) [Rasche 1998]; 5.9 (the activity of the enzyme pretreated for 30 min at pH 4.0 is 48% of the activity for enzyme treated at either pH 4.8 or 5.9) [Rasche 1998]
Stability in Methanosarcina thermophila: 2 mM dithiothreitol and 10% (v/v) glycerol stabilize the enzyme activity during long-term storage and subsequent purification steps [Rasche 1998]
Oxidation stability in Methanosarcina thermophila: relatively stable in air [Rasche 1998]
Purification in Methanosarcina thermophila: partial [Rasche 1998]
Natural substrates and products in Methanocaldococcus jannaschii: 5-phospho-alpha-D-ribose 1-diphosphate + 4-aminobenzoate -> 4-(beta-D-ribofuranosyl)aminobenzene 5'-phosphate + CO2 + diphosphate (the enzyme is involved in biosynthesis of tetrahydromethanopterin, a folate analog involved in the C1 metabolism of methanogenic archaea, sulfate-reducing archaea, and methylotrophic bacteria) [Dumitru 2004]
Substrates and products in Methanocaldococcus jannaschii: 5-phospho-alpha-D-ribose 1-diphosphate + 4-aminobenzoate -> 4-(beta-D-ribofuranosyl)aminobenzene 5'-phosphate + CO2 + diphosphate (ordered Bi-Ter mechanism involving binding of 5-phospho-alpha-D-ribose 1-diphosphate, then 4-aminobenzoate, followed by release of the products CO2, then 4-(beta-D-ribofuranosyl)aminobenzene-5'-phosphate, and finally diphosphate) [Dumitru 2004]
Cofactors in Methanocaldococcus jannaschii: the enzyme lacks any chromogenic cofactor, and the presence of pyridoxal phosphate and the mechanistically related pyruvoyl cofactors is excluded [Dumitru 2004]
Inhibitors (-) in Methanocaldococcus jannaschii: 4-(beta-D-ribofuranosyl)aminobenzene 5'-phosphate (uncompetitive inhibition under varied 5-phospho-alpha-D-ribose 1-diphosphate and saturated 4-aminobenzoate or under varied 4-aminobenzoate and saturated 5-phospho-alpha-D-ribose 1-diphosphate) [Dumitru 2004]; CO2 (uncompetitive inhibition under varied 5-phospho-alpha-D-ribose 1-diphosphate and saturated 4-aminobenzoate. Mixed type of inhibition under varied 4-aminobenzoate and saturated 5-phospho-alpha-D-ribose 1-diphosphate) [Dumitru 2004]; diphosphate (competitive inhibition under saturated 5-phospho-alpha-D-ribose 1-diphosphate and varied 4-aminobenzoate. Mixed type of inhibition under varied 4-aminobenzoate and saturated 5-phospho-alpha-D-ribose 1-diphosphate) [Dumitru 2004]
Ki in Methanocaldococcus jannaschii: 0.21 mM for 4-(beta-D-ribofuranosyl)aminobenzene 5'-phosphate (pH 4.8, 70°C, uncompetitive inhibition under varied 5-phospho-alpha-D-ribose 1-diphosphate and saturated 4-aminobenzoate) [Dumitru 2004]; 0.3 mM for 4-(beta-D-ribofuranosyl)aminobenzene 5'-phosphate (pH 4.8, 70°C, uncompetitive inhibition under varied 4-aminobenzoate and saturated 5-phospho-alpha-D-ribose 1-diphosphate) [Dumitru 2004]; 0.32 mM for diphosphate (pH 4.8, 70°C, competitive inhibition under saturated 5-phospho-alpha-D-ribose 1-diphosphate and varied 4-aminobenzoate) [Dumitru 2004]; 0.99 mM for CO2 (pH 4.8, 70°C, uncompetitive inhibition under varied 5-phospho-alpha-D-ribose 1-diphosphate and saturated 4-aminobenzoate) [Dumitru 2004]
KM in Methanocaldococcus jannaschii: 0.15 mM for 4-Aminobenzoate (pH 4.8, 70°C) [Dumitru 2004]; 1.5 mM for 5-phospho-alpha-D-ribose 1-diphosphate (pH 4.8, 70°C) [Dumitru 2004]
kcat in Methanocaldococcus jannaschii: 0.23 s-1 for 5-phospho-alpha-D-ribose 1-diphosphate (pH 4.8, 70°C) [Dumitru 2004]
Specific activity in Methanocaldococcus jannaschii: 0.248 µmol/min/mg (pH 4.8, 70°C) [Dumitru 2004]
Subunits in Methanocaldococcus jannaschii: homodimer (2 * 36200, SDS-PAGE) [Dumitru 2004]
Molecular weight in Methanocaldococcus jannaschii: 36200 Da (2 * 36200, SDS-PAGE) [Dumitru 2004]; 70000 Da (gel filtration) [Dumitru 2004]
pH optimum in Methanocaldococcus jannaschii: 4.9 [Dumitru 2004]
Temperature optimum in Methanocaldococcus jannaschii: 70 °C (assay at) [Dumitru 2004]
Cloning in Methanocaldococcus jannaschii: overexpression in Escherichia coli [Dumitru 2004]
Natural substrates and products in Methanothermobacter thermautotrophicus: 5-phospho-alpha-D-ribose 1-diphosphate + 4-aminobenzoate -> beta-ribofuranosylaminobenzene 5'-phosphate + CO2 + diphosphate [Bechard 2019]
Metals and ions in Methanothermobacter thermautotrophicus: Mg2+ (required for activity, 30 mM used in assay conditions) [Bechard 2019]
KM in Methanothermobacter thermautotrophicus: 3.9 mM for 4-Aminobenzoate (wild type enzyme, at pH 6.8 and 50°C) [Bechard 2019]; 4.5 mM for 4-Aminobenzoate (wild type enzyme, at pH 6.8 and 70°C) [Bechard 2019]; 12 mM for 4-Aminobenzoate (mutant enzyme D19N, at pH 6.8 and 50°C) [Bechard 2019]; 38 mM for 4-Aminobenzoate (mutant enzyme R26K, at pH 6.8 and 50°C) [Bechard 2019]
Specific activity in Methanothermobacter thermautotrophicus: 0.00013 µmol/min/mg (cell-free extract, at pH 6.8 and 70°C) [Bechard 2019]; 0.36 µmol/min/mg (after 2800fold purification, at pH 6.8 and 70°C) [Bechard 2019]
Function in Methanothermobacter thermautotrophicus: metabolism (the enzyme catalyzes the first committed step in the biosynthesis of tetrahydromethanopterin) [Bechard 2019]
Variants in Methanothermobacter thermautotrophicus: D19A (inactive) [Bechard 2019]; D19N (the mutant enzyme with low activity has its temperature optimum at 60°C) [Bechard 2019]; R26A (inactive) [Bechard 2019]; R26K (the mutant enzyme with low activity has its temperature optimum at 50°C) [Bechard 2019]
Subunits in Methanothermobacter thermautotrophicus: homodimer (2 * 38000, SDS-PAGE) [Bechard 2019]
Molecular weight in Methanothermobacter thermautotrophicus: 69000 Da (gel filtration) [Bechard 2019]
Temperature optimum in Methanothermobacter thermautotrophicus: 70 °C [Bechard 2019]
Cloning in Methanothermobacter thermautotrophicus: expressed in Escherichia coli BL21(DE3) cells [Bechard 2019]
Purification in Methanothermobacter thermautotrophicus: hydroxyapatite column chromatography, Mono Q column chromatography and Superdex 75 gel filtration [Bechard 2019]
Natural substrates and products in Archaeoglobus fulgidus: 4-aminobenzoate + 5-phospho-alpha-D-ribose 1-diphosphate -> 4-(beta-D-ribofuranosyl)aminobenzene 5'-phosphate + CO2 + diphosphate (the enzyme is involved in biosynthesis of tetrahydromethanopterin, a folate analog involved in the C1 metabolism of methanogenic archaea, sulfate-reducing archaea, and methylotrophic bacteria) [Scott 2002]
Substrates and products in Archaeoglobus fulgidus: 4-aminobenzoate + 5-phospho-alpha-D-ribose 1-diphosphate -> 4-(beta-D-ribofuranosyl)aminobenzene 5'-phosphate + CO2 + diphosphate [Scott 2002]; 5-phospho-alpha-D-ribose 1-diphosphate + 4-aminobenzoate -> 4-(beta-D-ribofuranosyl)aniline 5'-phosphate + CO2 + diphosphate [Bechard 2003]
Inhibitors (-) in Archaeoglobus fulgidus: 4-methylaminobenzoate (5 mM, 26% inhibition) [Bechard 2003]
Specific activity in Archaeoglobus fulgidus: 0.29 µmol/min/mg (50°C, pH 5.0) [Scott 2002]
Function in Archaeoglobus fulgidus: physiological function (the enzyme is involved in biosynthesis of tetrahydromethanopterin) [Bechard 2003]
Subunits in Archaeoglobus fulgidus: dimer (2 * 35500, SDS-PAGE) [Scott 2002]
Molecular weight in Archaeoglobus fulgidus: 35500 Da (2 * 35500, SDS-PAGE) [Scott 2002]; 57000 Da (gel filtration) [Scott 2002]
pH optimum in Archaeoglobus fulgidus: 5.3 [Scott 2002]; 7 [Bechard 2003]
Temperature optimum in Archaeoglobus fulgidus: 70 °C [Scott 2002, Bechard 2003]
Cloning in Archaeoglobus fulgidus: expression in Escherichia coli [Scott 2002, Bechard 2003]
Purification in Archaeoglobus fulgidus: partial [Scott 2002]
Substrates and products in Methylorubrum extorquens: 5-phospho-alpha-D-ribose 1-diphosphate + 4-aminobenzoate -> 4-(beta-D-ribofuranosyl)aniline 5'-phosphate + CO2 + diphosphate [Bechard 2003]
Function in Methylorubrum extorquens: physiological function (the enzyme is involved in biosynthesis of tetrahydromethanopterin) [Bechard 2003]
Cloning in Methylorubrum extorquens: expression in Escherichia coli [Bechard 2003]
Natural substrates and products in Streptomyces candidus: 5-phospho-alpha-D-ribose 1-diphosphate + 4-hydroxybenzoate -> 4-(beta-D-ribofuranosyl)phenol 5'-phosphate + CO2 + diphosphate [Zhang 2020]
Substrates and products in Streptomyces candidus: 5-phospho-alpha-D-ribose 1-diphosphate + 4-amino-3,5-dicarboxypyrazole -> 4-amino-3-[(2S,3R,4S,5R)-3,4-dihydroxy-5-(oxophosphanyl)oxolan-2-yl]-1H-pyrazole-5-carboxylic acid + CO2 + diphosphate [Zhang 2020]
Metals and ions in Streptomyces candidus: Mn2+ (20 mM used in assay conditions) [Zhang 2020]
Natural substrates and products in Streptomyces kaniharaensis: 5-phospho-alpha-D-ribose 1-diphosphate + 4-hydroxybenzoate -> 4-(beta-D-ribofuranosyl)phenol 5'-phosphate + CO2 + diphosphate [Zhang 2020]
Substrates and products in Streptomyces kaniharaensis: 5-phospho-alpha-D-ribose 1-diphosphate + 4-hydroxy-3,5-dicarboxypyrazole -> 3-[(2S,3R,4S,5R)-3,4-dihydroxy-5-(oxophosphanyl)oxolan-2-yl]-4-hydroxy-1H-pyrazole-5-carboxylic acid + CO2 + diphosphate [Zhang 2020]
Metals and ions in Streptomyces kaniharaensis: Mn2+ (20 mM used in assay conditions) [Zhang 2020]
Natural substrates and products in Streptomyces candidus NRRL 3601: 5-phospho-alpha-D-ribose 1-diphosphate + 4-hydroxybenzoate -> 4-(beta-D-ribofuranosyl)phenol 5'-phosphate + CO2 + diphosphate [Zhang 2020]
Substrates and products in Streptomyces candidus NRRL 3601: 5-phospho-alpha-D-ribose 1-diphosphate + 4-amino-3,5-dicarboxypyrazole -> 4-amino-3-[(2S,3R,4S,5R)-3,4-dihydroxy-5-(oxophosphanyl)oxolan-2-yl]-1H-pyrazole-5-carboxylic acid + CO2 + diphosphate [Zhang 2020]
Natural substrates and products in Streptomyces kaniharaensis ATCC 21070: 5-phospho-alpha-D-ribose 1-diphosphate + 4-hydroxybenzoate -> 4-(beta-D-ribofuranosyl)phenol 5'-phosphate + CO2 + diphosphate [Zhang 2020]
Substrates and products in Streptomyces kaniharaensis ATCC 21070: 5-phospho-alpha-D-ribose 1-diphosphate + 4-hydroxy-3,5-dicarboxypyrazole -> 3-[(2S,3R,4S,5R)-3,4-dihydroxy-5-(oxophosphanyl)oxolan-2-yl]-4-hydroxy-1H-pyrazole-5-carboxylic acid + CO2 + diphosphate [Zhang 2020]

Enzyme: EC 2.4.2.54: beta-ribofuranosylphenol 5'-phosphate synthase.
Class: Transferases > Glycosyltransferases > Pentosyltransferases
Synonyms: 4-(beta-D-ribofuranosyl)aminobenzene 5'-phosphate synthase, AF2089, beta-RFA-P synthase, beta-RFAP synthase, beta-ribofuranosylhydroxybenzene 5'-phosphate synthase, MTH0830, RFAP synthase, ribofuranosylaminobenzene 5'-phosphate synthase
MetaCyc pathways: tetrahydromethanopterin biosynthesis
BRENDA pathways: tetrahydrofolate metabolism
Protein in Methanosarcina thermophila: studied in [Rasche 1998, Scott 2002]
Names used in Methanosarcina thermophila: beta-RFA-P synthase [Rasche 1998]; 4-(beta-D-ribofuranosyl)aminobenzene 5'-phosphate synthase [Scott 2002]; beta-RFAP synthase [Scott 2002]
Protein in Methanocaldococcus jannaschii: MJ1427 (Q58822) [Dumitru 2004]
Names used in Methanocaldococcus jannaschii: beta-RFA-P synthase [Dumitru 2004]
Protein in Methanothermobacter thermautotrophicus: studied in [Bechard 2019]
Names used in Methanothermobacter thermautotrophicus: beta-ribofuranosylaminobenzene 5'-phosphate synthase [Bechard 2019]; MTH0830 [Bechard 2019]; RFAP synthase [Bechard 2019]
Protein in Archaeoglobus fulgidus: AF_2089 (O28190) [Scott 2002, Bechard 2003]
Names used in Archaeoglobus fulgidus: AF2089 [Scott 2002]; beta-RFAP synthase [Scott 2002]; RFAP synthase [Bechard 2003]; ribofuranosylaminobenzene 5'-phosphate synthase [Bechard 2003]
Protein in Methylorubrum extorquens: studied in [Bechard 2003]
Names used in Methylorubrum extorquens: MTH0830 [Bechard 2003]; RFAP synthase [Bechard 2003]; ribofuranosylaminobenzene 5'-phosphate synthase [Bechard 2003]
Protein in Streptomyces candidus: studied in [Zhang 2020]
Names used in Streptomyces candidus: beta-RFA-P synthase [Zhang 2020]; beta-ribofuranosyl-aminobenzene 5'-phosphate synthase [Zhang 2020]; PrfT [Zhang 2020]
Protein in Streptomyces kaniharaensis: studied in [Zhang 2020]
Names used in Streptomyces kaniharaensis: beta-RFA-P synthase [Zhang 2020]; beta-ribofuranosyl-aminobenzene 5'-phosphate synthase [Zhang 2020]; ForT [Zhang 2020]
Protein in Streptomyces candidus NRRL 3601: studied in [Zhang 2020]
Protein in Streptomyces kaniharaensis ATCC 21070: studied in [Zhang 2020]

References:
[Rasche 1998] Rasche, M.E.; White, R.H. Mechanism for the enzymatic formation of 4-(beta-D-ribofuranosyl)aminobenzene 5'-phosphate during the biosynthesis of methanopterin (1998), Biochemistry, 37, 11343-1151.
[Scott 2002] Scott, J.W.; Rasche, M.E. Purification, overproduction, and partial characterization of beta-RFAP synthase, a key enzyme in the methanopterin biosynthesis pathway (2002), J. Bacteriol., 184, 4442-4448.
[Dumitru 2004] Dumitru, R.V.; Ragsdale, S.W. Mechanism of 4-(beta-D-ribofuranosyl)aminobenzene 5'-phosphate synthase, a key enzyme in the methanopterin biosynthetic pathway (2004), J. Biol. Chem., 279, 39389-39395.
[Bechard 2003] Bechard, M.E.; Chhatwal, S.; Garcia, R.E.; Rasche, M.E. Application of a colorimetric assay to identify putative ribofuranosylaminobenzene 5-phosphate synthase genes expressed with activity in Escherichia coli (2003), Biol. Proced. Online, 5, 69-77.
[Bechard 2019] Bechard, M.E.; Farahani, P.; Greene, D.; Pham, A.; Orry, A.; Rasche, M.E. Purification, kinetic characterization, and site-directed mutagenesis of Methanothermobacter thermautotrophicus RFAP synthase produced in Escherichia coli (2019), AIMS Microbiol., 5, 186-204 .
[Zhang 2020] Zhang, M.; Zhang, P.; Xu, G.; Zhou, W.; Gao, Y.; Gong, R.; Cai, Y.; Cong, H.; Deng, Z.; Price, N.; Mao, X.; Chen, W. Comparative investigation into formycin a and pyrazofurin a biosynthesis reveals branch pathways for the construction of C-nucleoside scaffolds (2020), Appl. Environ. Microbiol., 86, e01971-19 .